BBS7 (Bardet-Biedl syndrome 7)
Signalling relations curated in SPIKE. Organism: Homo sapiens.

Interacts with: FHOD1 (Y2H) [PMID 18000879]; EXOC7 [PMID 18000879]; KRT18 [PMID 18000879]; ALDOB (Y2H) [PMID 18000879]